Type: synthetic organic

Targets:
Nav1.1 [SCN1A] (inhibitor, inhibition; pIC50 7.0; human; PMID 35037706)
Nav1.2 [SCN2A] (inhibitor, inhibition; pIC50 6.8; human; PMID 35037706)
Nav1.5 [SCN5A] (inhibitor, inhibition; pIC50 6.8; human; PMID 35037706)
Nav1.6 [Scn8a] (inhibitor, inhibition; pIC50 6.8; mouse; PMID 35037706)
Nav1.6 [SCN8A] (inhibitor, inhibition; pIC50 6.8; human; PMID 35037706)
Nav1.6 [Scn8a] (inhibitor, inhibition; pIC50 6.7; rat; PMID 35037706)

Ligand: relutrigine